# phylloquinone monooxygenase (2,3-epoxidizing)
EC 1.14.99.20
Class: Oxidoreductases > Acting on paired donors, with incorporation or reduction of molecular oxygen > Miscellaneous
Systematic name: phylloquinone,hydrogen-donor:oxygen oxidoreductase (2,3-epoxidizing)
Also called: phylloquinone epoxidase; vitamin K 2,3-epoxidase; vitamin K epoxidase; vitamin K1 epoxidase

[Reaction]
  phylloquinone + reduced acceptor + O2 = 2,3-epoxyphylloquinone + acceptor + H2O

[Reactions in KEGG]
  Phylloquinone + Reduced acceptor + Oxygen <=> Vitamin K1 epoxide + Acceptor + H2O (R03510)

[Substrates]
  phylloquinone; reduced acceptor; O2

[Products]
  2,3-epoxyphylloquinone; acceptor; H2O

[History]
  EC 1.14.99.20 created 1976

[References]
  Willingham AK and Matschiner JT. Changes in phylloquinone epoxidase activity related to prothrombin synthesis and microsomal clotting activity in the rat. Biochem J 140:435-41 (1974) PMID:4155625
